MNXR195473: 2-Isopropylmalate hydro-lyase

Reaction: 2-Isopropylmaleate (MNXM1368660) + H2O (WATER) = (2R,3S)-3-isopropylmalate (MNXM741109)
Mass and charge balanced.
Compounds:
- 2-Isopropylmaleate (MNXM1368660; biggM:2ippm), C7H8O4, charge -2, SMILES CC(C)C(=CC(=O)[O-])C(=O)[O-]
- H2O (WATER; mnx:WATER), H2O, charge 0, SMILES [H]O[H]
- (2R,3S)-3-isopropylmalate (MNXM741109; chebi:35121), C7H10O5, charge -2, SMILES CC(C)[C@H](C(=O)[O-])[C@@H](O)C(=O)[O-]
EC numbers: 4.2.1.33 (3-isopropylmalate dehydratase)

The same reaction in each source database:
- BiGG IMPHL_2_h (2-Isopropylmalate hydro-lyase): 3-Carboxy-2-hydroxy-4-methylpentanoate = H2O H2O + 2-Isopropylmaleate
- BiGG IPPMIa (3-isopropylmalate dehydratase): 2-Isopropylmaleate + H2O H2O = 3-Carboxy-2-hydroxy-4-methylpentanoate
